MNXR168257: reaction in the MetaNetX namespace

Reaction: a thiol (MNXM54) + 2-aminoprop-2-enoate (MNXM734499) = an S-substituted L-cysteine (MNXM726959)
Not balanced or not checked.
Compounds:
- a thiol (MNXM54; chebi:29256), H4S*, charge 0, SMILES [H]S[*]([H])([H])[H]
- 2-aminoprop-2-enoate (MNXM734499; chebi:76565), C3H5NO2, charge 0, SMILES C=C([NH3+])C(=O)[O-]
- an S-substituted L-cysteine (MNXM726959; chebi:58717), C3H6NO2S*, charge 0, SMILES [*]SC[C@H]([NH3+])C(=O)[O-]

The same reaction in each source database:
- Rhea 43024: an S-substituted L-cysteine = a thiol + 2-aminoprop-2-enoate
